ILF2: innate immunity interactions
Curated in InnateDB. Organism: Homo sapiens.

- BMI1 physically associates with ILF2 (physical association). coimmunoprecipitation, epithelial cell, prostate gland, PMID 24457600
- EEB physically associates with ILF2 (physical association). anti bait coimmunoprecipitation, epithelial cell, prostate gland, PMID 24457600
- TNFRSF10B (TRAIL-R2) physically associates with ILF2 (NF45) (physical association). coimmunoprecipitation, pancreatic ductal cell, pancreatic adenocarcinoma cell line, PMID 24120475
- TNFRSF10B (TRAIL-R2) physically associates with microprocessor complex (DROSHA, DGCR8) and accessory proteins DDX5, ILF2, ILF3, and hnRNPA1 (complex assembly). coimmunoprecipitation, epithelial cell, carcinoma cell, PMID 24120475
- TNFRSF10B (TRAIL-R2) physically associates with microprocessor complex (DROSHA, DGCR8) and accessory proteins DDX5, ILF2, ILF3, and hnRNPA1 (complex assembly). confocal microscopy, epithelial cell, carcinoma cell line, PMID 24120475